Dihydrolipoyllysine-residue acetyltransferase component of pyruvate dehydrogenase complex (aceF, b0115, UniProt P06959); also called Dihydrolipoamide acetyltransferase component of pyruvate dehydrogenase complex, E2

Organism: Escherichia coli K-12 MG1655
EC: 2.3.1.12
General function: Involved in transferase activity, transferring acyl groups
Specific function: The pyruvate dehydrogenase complex catalyzes the overall conversion of pyruvate to acetyl-CoA and CO(2). It contains multiple copies of three enzymatic components:pyruvate dehydrogenase (E1), dihydrolipoamide acetyltransferase (E2) and lipoamide dehydrogenase (E3)

Reactions
Acetyl-CoA + Enzyme N6-(dihydrolipoyl)lysine <=> Coenzyme A + [Dihydrolipoyllysine-residue acetyltransferase] S-acetyldihydrolipoyllysine
Succinyl-CoA + Dihydrolipoamide => Coenzyme A + (S)-Succinyldihydrolipoamide
a [pyruvate dehydrogenase E2 protein] N6-S-acetyldihydrolipoyl-L-lysine + Coenzyme A => a [pyruvate dehydrogenase E2 protein] N6-dihydrolipoyl-L-lysine + Acetyl-CoA

Pathways
glycolysis and pyruvate dehydrogenase (PW000785); pyruvate decarboxylation to acetyl CoA (PW002083)

Metabolites
(S)-Succinyldihydrolipoamide; Acetyl-CoA; Carbon dioxide; Coenzyme A; Dihydrolipoamide; Enzyme N6-(dihydrolipoyl)lysine; NAD; NADH; Pyruvic acid; S-Acetyldihydrolipoamide; Succinyl-CoA

Gene Ontology
Component: macromolecular complex; protein complex; pyruvate dehydrogenase complex
Function: acetyltransferase activity; acyltransferase activity; binding; catalytic activity; dihydrolipoyllysine-residue acetyltransferase activity; protein binding; S-acetyltransferase activity; transferase activity; transferase activity, transferring acyl groups; transferase activity, transferring acyl groups other than amino-acyl groups
Process: alcohol metabolic process; glucose catabolic process; glucose metabolic process; glycolysis; hexose metabolic process; metabolic process; monosaccharide metabolic process; small molecule metabolic process

References
PMID 2121129, PMID 9278503, PMID 6821375, PMID 16738553, PMID 9298646, PMID 2201286, PMID 6345153, PMID 18723842